Ethanol (part 1 of 16)
Mus musculus, Comparative Toxicogenomics Database, MeSH D000431

Ethanol affects the splicing of mRNA:
- Aak1, Aamp, Aars1, Abca1, Abca5, Abcf1, Abcf3, Abhd16a, Abhd17c, Abhd3, Abhd6, Abhd8, Abi1, Abi2, Abl2, Abr, Abtb2, Abtb3, Acaca, Acadl, Acadm, Acadsb, Acap2, Acap3, Acly, Acp2, Acsbg1, Acsl1, Actb, Actr1a, Actr3, Adam19, Adam22, Adap1, Adar, Adarb1, Adcy2, Adcy9, Adcyap1r1, Adgrb1, Adgrb2, Adgrg1, Adk, Adora1, Adrm1, Afap1, Aff3, Afg3l1, Afg3l2, Aftph, Agap1, Agap3, Agfg2, Aggf1, Agk, Agpat1, Agpat5, Agrn, Ahdc1, Ahr, Ahsa1, Aida, Ak4, Ak5, Akap11, Akap6, Akr1a1, Akr1b1, Akt2, Aldh5a1, Aldh6a1, Aldoa, Alg2, Alkbh5, Als2, Amd1, Amph, Amz2, Anapc2, Anapc5, Ank, Ankfy1, Ankra2, Ankrd11, Ankrd13a, Ankrd13c, Ankrd33b, Ankrd40, Ankrd46, Ankrd50, Anks1b, Ano2, Ano3, Anp32e, Antxr1, Ap1b1, Ap1g1, Ap1s1, Ap2a1, Ap2a2, Ap2b1, Ap3b2, Ap3d1, Apba2, Apbb1, Aplp1, Apoe, Appl1, Araf, Arel1, Arf1, Arf3, Arf4, Arfgap2, Arhgap1, Arhgap12, Arhgap23, Arhgap31, Arhgap42, Arhgap44, Arhgdia, Arhgef12, Arhgef2, Arhgef26, Arhgef3, Arhgef7, Arid1a, Arid1b, Arid2, Arih1, Arih2, Arl4c, Arl5a, Arl6ip1, Arl8a, Arl8b, Armc1, Armc8, Arpc2, Arrb1, Arsa, Asah1, Asap1, Asb13, Asb8, Asns, Asph, Asrgl1, Astn1, Atat1 (PMID 30319688)
- Atg13, Atg14, Atg16l1, Atg2b, Atg4b, Atg4c, Atl1, Atl3, Atn1, Atp11a, Atp13a2, Atp1a3, Atp2a2, Atp2b4, Atp2c1, Atp5pd, Atp6ap2, Atp6v0a1, Atp6v0c, Atp6v1a, Atp6v1b2, Atp6v1c1, Atp6v1h, Atrnl1, Atrx, Atxn1, Atxn10, Atxn2l, Atxn7, B3gat2, B4galnt4, B4galt2, B4galt5, B4gat1, Bace1, Bag4, Bag6, Baiap2, Bap1, Magi1, Basp1, Baz2b, Bcan, Bcap29, Bcar1, Bcas1, Bcat1, Bcl11a, Bcl11b, Bcl7a, Bclaf1, Becn1, Bfar, Bhlhb9, Bicd2, Bin1, Blcap, Blzf1, Bmerb1, Bmi1, Bmp2, Bmpr1a, Bnip3, Bnip3l, Bod1, Bod1l, Braf, Brcc3, Brd3, Brd4, Brinp2, Brms1l, Brox, Brpf1, Brsk2, Brwd1, Bsdc1, Bsg, Bsn, Btbd2, Btbd3, Btrc, Bzw1, C1galt1, C9orf72, Cab39, Cacna1b, Cacna1g, Cacna1h, Cacna1i, Cacna2d1, Cacna2d3, Cacnb2, Cacnb3, Cacnb4, Cadm2, Cadm4, Cadps, Cadps2, Calcoco1, Calm3, Caln1, Calr, Camk2d, Camk2g, Camkk1, Camkk2, Camsap1, Camsap2, Camta1, Cand1, Cap1, Capn2, Caprin1, Capzb, Ca10, Ca2, Cask, Casp9, Cav2, Cbarp, Cbfa2t2, Cbll1, Cbx1, Cbx4, Cbx6, Ccar2, Ccdc106, Ccdc126, Ccdc136, Ccdc137, Ccdc149, Ccdc25, Ccdc47, Ccdc50, Ccdc6, Ccdc71, Cckbr, Ccnd1, Ccndbp1, Ccng2, Ccnh, Ccny, Ccp110, Ccser1, Cct2, Cct6a, Cct8, Cd2bp2, Cd81, Cd99l2 (PMID 30319688)
- Cdc123, Cdc16, Cdc37l1, Cdc42, Cdc42bpa, Cdc42se1, Cdh11, Cdh18, Cdh2, Cdh4, Cdk16, Cdk17, Cdk5r1, Celf4, Celsr2, Cep170b, Cert1, Cfap300, Cfap36, Cfdp1, Champ1, Chchd10, Chd4, Chd8, Cherp, Chgb, Chm, Chmp5, Chmp7, Chst1, Chst11, Chst15, Chst2, Chtf8, Cic, Cirbp, Cisd3, Cit, Ciz1, Ckb, Clasp1, Clasp2, Clcn3, Clcn4, Clcn6, Cldn12, Cldnd1, Clic4, Clic6, Clint1, Clip1, Clip2, Clip3, Clip4, Clk2, Clk4, Cln8, Clptm1, Clptm1l, Clstn1, Clstn2, Cltb, Clu, Cluh, Cmip, Cndp2, Cnih1, Cnih4, Cnksr2, Cnst, Cntn1, Cntn2, Cntnap1, Coa5, Cobl, Coch, Cog8, Copb2, Copg1, Cops4, Cops6, Cops7a, Cops8, Copz1, Coq10b, Coq5, Coq8a, Coq9, Coro2a, Coro7, Cox7c, Cpd, Cpe, Cpeb1, Cpeb3, Cpeb4, Cpne4, Cpne6, Cpox, Cpped1, Cpsf3, Cpsf7, Cramp1, Creb1, Crebl2, Crebzf, Crkl, Crmp1, Crtc1, Csdc2, Cse1l, Csk, Csnk1a1, Cspg5, Csrnp3, Cst3, Cstf2, Ctdsp2, Scp2, Ctif, Ctnnd2, Ctns, Ctsb, Ctsf, Ctsl, Cttn, Cuedc1, Cul1, Cul3, Cul4a, Cul9, Cxxc1, Cxxc5, Cyb561, Cybc1, Cycs, Cyfip1, Cyld, Cyria, Cyrib, Cyth2, D5Ertd579e, Daam1, Dab1, Dab2ip, Dag1, Dapk1, Daxx, Dazap2, Dcaf5, Dcaf8 (PMID 30319688)
- Dcdc2a, Dclk3, Dctn1, Dctn4, Dctn5, Dcun1d1, Ddb1, Ddn, Ddost, Ddr1, Ddx1, Ddx24, Ddx25, Ddx27, Ddx39b, Ddx3x, Ddx3y, Ddx41, Ddx42, Ddx46, Ddx5, Ddx51, Ddx54, Decr2, Dek, Dennd10, Dennd2b, Dennd5a, Denr, Dgkb, Dgkd, Dgke, Dgkg, Dgki, Dgkz, Dhcr7, Dhrs1, Dhx32, Diaph2, Dip2a, Dip2b, Diras1, Diras2, Dixdc1, Dkk3, Dlat, Dlg2, Dlg3, Dlg4, Dlgap1, Dlgap2, Dlgap4, Dmtf1, Dmtn, Dnaja2, Dnajb1, Dnajb11, Dnajb2, Dnajc16, Dnajc21, Dnajc27, Dnajc6, Dnajc7, Dnajc8, Dner, Dnm2, Dnmt1, Dnmt3a, Dock10, Dock3, Dock4, Dpf2, Dph6, Dpp6, Dpp8, Dpy19l3, Dpysl3, Drg1, Drp2, Dscam, Dst, Dtx4, Dus3l, Dusp14, Dusp22, Dusp26, Dusp3, Dusp7, Dusp8, Dvl1, Dvl3, Dync1i1, Dync1i2, Dync2i1, Dync2i2, Dynlt3, Eaf1, Ece1, Ecsit, Eef1a2, Eef2, Eeig2, Efna5, Efnb3, Efr3a, Efr3b, Eftud2, Egln1, Egr1, Ehd1, Ehd3, Ehd4, Ehmt2, Ei24, Eif1a, Eif2a, Eif2ak1, Eif2b4, Eif3a, Eif3e, Eif3h, Eif4a1, Eif4b, Eif4e2, Eif4g1, Eif4g3, Eipr1, Elac2, Elavl3, Elk1, Ell, Elp1, Elp5, Emc2, Emc7, Emc8, Eml2, Emp2, Emsy, Enah, Eno1, Eno2, Enpp2, Entpd6, Entrep1, Ep400, Epas1, Hlf, Epb41l1, Epb41l4b, Epc2 (PMID 30319688)
- Epha4, Epha5, Epha7, Epm2aip1, Epn1, Epn2, Eps15l1, Erbin, Erc1, Ergic1, Erlin1, Ero1a, Ero1b, Esrra, Etfa, Etl4, Etnk1, Ets2, Etv1, Etv6, Evl, Ewsr1, Exoc2, Exoc3, Exoc7, Extl1, Eya3, Ezr, Fa2h, Fads1, Faim2, Fam107a, Fam117b, Siral2, Fam120a, Fam163b, Fam168b, Fam193b, Fam20c, Washc2, Fam53c, Ripor2, Far1, Fars2, Farsa, Fastk, Fastkd1, Fat3, Faxc, Fbrsl1, Fbxl18, Fbxl19, Fbxl2, Fbxl3, Fbxo11, Fbxo28, Fbxo3, Fbxo32, Fbxo33, Fbxo41, Fbxo42, Fbxo44, Fbxo45, Fbxw11, Fbxw5, Fcsk, Fech, Fez1, Fgf12, Fgfr1, Fgfr1op2, Fgfr3, Fhip2b, Fhl1, Fhl2, Fkbp4, Fkbp8, Fkbp9, Flcn, Flot1, Flot2, Flywch1, Fmn2, Fmnl1, Fmnl2, Fnbp1, Fndc3a, Fntb, Foxk1, Foxo1, Foxo4, Foxp4, Frmd4a, Frmd6, Frmd8, Frmpd4, Frrs1l, Fry, Frzb, Fstl1, Fto, Ftsj1, Fubp3, Fxr1, Fyttd1, G3bp2, Gabarap, Gabarapl1, Gabpa, Gabra4, Gad2, Gak, Gapdh, Garem1, Gart, Gcc2, Gclc, Gclm, Gcn1, Gdap1l1, Gdap2, Gdi1, Gdi2, Get3, Gfap, Gfra2, Gga2, Gga3, Ggt7, Ghitm, Gipc1, Git1, Gjc3, Gldc, Gle1, Glo1, Glrx3, Glud1, Glul, Glyr1, Gna11, Gnai1, Gnai3, Gnal, Gnao1, Gnaq, Gnb1, Gnb2, Gnb5, Gne (PMID 30319688)
- Gng7, Gnl1, Gnl3l, Gnpda1, Golga2, Golga3, Golga5, Golga7, Golm2, Gon4l, Gorasp1, Gorasp2, Gosr1, Gosr2, Got1, Gpat4, Gpatch2l, Gpatch8, Gpd1l, Gpd2, Gpi1, Gpm6a, Gpm6b, Gpr137, Gpr155, Gpr162, Gpr26, Gpr37, Gpr83, Gprc5b, Gps1, Gpx4, Grb2, Gria2, Grik5, Grin3a, Grip2, Gripap1, Grk5, Grk6, Grm3, Grm5, Grm7, Grn, Gse1, Gsg1l, Gsk3b, Gspt2, Gstp1, Gtf2h1, Gtf2i, Gtf3c4, Gtpbp1, Gtpbp2, Gtpbp4, Gucd1, Gucy1a1, Gucy1b1, H2az1, Hacd2, Hap1, Hapln4, Hat1, Hbp1, Hcfc1, Hcfc2, Hdac5, Hdac6, Hectd1, Hectd3, Herc2, Herc3, Herpud1, Hey1, Hid1, Hikeshi, Hint3, Hip1, Hipk1, Hipk3, Hira, Hk1, Hmga1, Hmgn2, Hmox2, Hnrnpa3, Hnrnpc, Hnrnph1, Hnrnpk, Hnrnpl, Hnrnpll, Hnrnpul2, Homer1, Hp1bp3, Hpca, Hpcal1, Hpcal4, Hpf1, Hras, Hs6st2, Hsbp1, Hsdl1, Hsp90b1, Hspa12a, Hspa4, Hspa4l, Htr2c, Htt, Huwe1, Hycc2, Ica1, Ice1, Idh1, Idh3a, Ids, Iffo1, Ifit2, Ift122, Ift20, Ift80, Igdcc4, Igfbp4, Igfbp5, Ik, Ikbkg, Il11ra1, Il1rap, Il6st, Ilf3, Ilrun, Immt, Impa1, Impact, Inf2, Ino80c, Inpp4a, Inpp5a, Inpp5b, Inpp5d, Inpp5j, Insig2, Ints14, Ip6k1, Ip6k2, Ipo13, Ipo4, Ipo5, Ipo7, Ippk, Iqce (PMID 30319688)
- Iqsec1, Iqsec3, Irak1, Irgq, Isoc1, Ist1, Itch, Itm2b, Itpk1, Itpr1, Itpr2, Itsn1, Itsn2, Jade1, Jak1, Jakmip1, Jakmip2, Jazf1, Jkamp, Jph1, Jph3, Kalrn, Kansl1, Kansl2, Kat14, Kat2a, Kat5, Kat7, Katnal1, Katnb1, Kazn, Kbtbd2, Kcmf1, Kcnc1, Kcnc2, Kcnc4, Kcnd3, Kcng1, Kcnh1, Kcnh2, Kcnh3, Kcnj9, Kcnk1, Kcnk2, Kcnma1, Kcnn2, Kcns2, Kcnt1, Kctd20, Kctd3, Kctd7, Kdm3b, Kdm4b, Keap1, Khdrbs3, Kidins220, Kif13a, Kif1a, Kif21a, Kif21b, Kif2a, Kif3b, Kif5b, Kifc2, Kitl, Klc1, Klc2, Klf10, Klf6, Klhdc2, Klhl2, Klhl24, Klhl42, Kmt2a, Kmt2e, Kmt5a, Kmt5b, Kpna1, Kpna2, Kpna4, Kpna6, Kpnb1, Kras, Kremen1, Krit1, Ktn1, L2hgdh, Lamp1, Lamp2, Lamp5, Lancl2, Lap3, Laptm4b, Large1, Larp1, Larp6, Lasp1, Ldhb, Ldlrad3, Lemd3, Letm1, Letmd1, Lgi2, Lhx2, Lias, Limk2, Lin52, Lin7a, Lingo1, Lix1, Llgl1, Lmbrd1, Lmo3, Lmo4, Lmo7, Lmtk2, Lmtk3, Lonrf2, Lpar1, Lpcat1, Lpcat4, Lpgat1, Lpin2, Lpl, Lrp11, Lrp12, Lrp3, Lrp8, Lrrc28, Lrrc40, Lrrc4c, Lrrc75a, Lrrfip1, Lrrfip2, Lrrk2, Lrrn1, Lrrtm4, Lsm14b, Lss, Luc7l2, Luc7l3, Luzp2, Lynx1, Lypla1, Lysmd4, Macf1, Macir, Madd, Maea, Maf (PMID 30319688)
- Mag, Magi2, Magt1, Mal, Maml1, Maml3, Man1a, Man1a2, Man2a2, Man2b1, Man2b2, Manea, Manf, Map1b, Map1lc3a, Map1s, Map2k1, Map2k4, Map2k7, Map3k10, Map3k7, Map4, Map4k2, Map4k4, Map6, Map7d2, Mapk1, Mapk10, Mapk8ip1, Mapk9, Mapre1, Marchf1, Marf1, Mark1, Mark3, Mark4, Mars1, Mast3, Mast4, Mat2a, Mat2b, Matk, Mau2, Mbnl1, Mbnl2, Mboat7, Mbtps1, Mcoln1, Mcph1, Mctp1, Mdh1, Mdh2, Me3, Meaf6, Med15, Med25, Med4, Mef2a, Meg3, Megf10, Men1, Metap2, Mff, Mfn2, Slc72a1, Mgat1, Mgrn1, Mia3, Mib1, Mical2, Mical3, Micall1, Micu1, Micu3, Mid1ip1, Mief1, Miga1, Mkln1, Mknk1, Mkrn1, Mlec, Mlxip, Mmadhc, Mmd2, Mmp17, Mnt, Mon2, Morn4, Mpdz, Mpi, Mpped1, Mpst, Mpv17l, Mroh1, Mrpl30, Mrpl37, Mrpl46, Mrpl48, Mrps33, Msantd4, Msi2, Msmo1, Mtch1, Mtch2, Mtcl1, Mtf2, Mtfp1, Mtfr1l, Mthfd1, Mtmr2, Mtmr3, Mtmr4, Mtor, Mtpn, Mtrr, Mtss2, Mtus2, Mxd4, Mxi1, Mybbp1a, Mycbp2, Myef2, Myo6, Myrip, Myt1l, Mzt1, N4bp1, Hemk2, NA, Naa35, Naca, Nacad, Nacc2, Nadk, Nalcn, Nalf1, Nap1l1, Napa, Napg, Nars1, Nat8l, Nav1, Nav3, Nbr1, Ncald, Ncam2, Ncan, Ncaph2, Ncbp1, Nckap1 (PMID 30319688)
- Nckipsd, Ncoa1, Ncoa2, Ncoa4, Ncor1, Ndel1, Ndrg2, Ndufa8, Ndufa9, Ndufaf4, Ndufb8, Ndufb9, Ndufs1, Ndufs4, Ndufv2, Nebl, Necab1, Necab3, Necap1, Nedd4, Nedd4l, Nelfa, Nelfcd, Nell1, Neo1, Neto1, Neurl1a, Neurl4, Nexmif, Nf2, Nfat5, Nfe2l1, Nfic, Nfu1, Nfx1, Nfya, Nherf1, Nhlrc2, Nhsl2, Niban2, Nicn1, Nipa1, Nipsnap1, Nipsnap2, Nle1, Nlgn3, Nlk, Nmnat2, Nmt1, Nmt2, Nnat, Nnt, Noa1, Noc2l, Noct, Nol4, Nol4l, Nol6, Nolc1, Nono, Nop53, Nop56, Nos1ap, Nova1, Npc1, Npc2, Npepps, Npm1, Npr2, Nptx1, Nr1d2, Nr3c1, Nr3c2, Nras, Nrbp2, Nrcam, Nrdc, Nrg3, Nrgn, Nrn1, Nrsn1, Nsd2, Nsfl1c, Nsg2, Nsrp1, Ntaq1, Nudt10, Nudt11, Nudt3, Nudt4, Numb, Numbl, Nup107, Nup133, Nup88, Nutf2, Nxf1, Nxt2, Nyap2, Ociad1, Oga, Ogdh, Ogfod1, Ogfr, Ogt, Ola1, Opa1, Opcml, Ophn1, Orc4, Osbp2, Osbpl1a, Osbpl2, Osbpl3, Osbpl6, Osbpl8, Oser1, Ostm1, Otof, Otub1, Otud5, Otud7b, P4hb, Pabpc1, Pacs2, Pacsin3, Pafah1b1, Paip2, Pak1, Pak2, Pals1, Pam, Tent4b, Papss1, Pard3, Parg, Parp1, Parva, Pbx2, Pbx3, Pcdh10, Pcdh17, Pcdh19, Pcgf3, Pcid2, Pclo, Pcmt1, Pcmtd2, Pcnp, Pcnx1 (PMID 30319688)
- Pcnx3, Pcsk1n, Pcsk2, Pcx, Pcyt1a, Pdcd10, Pdcd6, Pdcd6ip, Pde10a, Pde12, Pde2a, Pde4b, Pde4dip, Pde6d, Pde7a, Pdgfra, Pdhx, Pdk2, Pdzd8, Peds1, Peg3, Peli1, Pex11b, Pex19, Pex26, Pex5, Pex5l, Pfdn5, Pfkl, Pfkp, Pfn2, Pgam1-ps2, Pgbd5, Pgk1, Pgm1, Pgm2, Pgm2l1, Pgrmc2, Pgs1, Phactr1, Phactr3, Phf12, Phf2, Phf20, Phf21a, Phip, Phlda1, Phldb1, Phlpp1, Phyhip, Pianp, Pigs, Pik3c3, Pik3cb, Pik3r1, Pikfyve, Pip4k2a, Pip4k2c, Pip4p1, Pip4p2, Pitpnm1, Pitpnm3, Pja1, Pja2, Pkia, Pkm, Pknox1, Plaat1, Plcb1, Plcb4, Plcg1, Plcl2, Pld3, Plekha3, Plekha6, Plekhb1, Plekhm3, Plk2, Plp1, Plpp3, Plppr2, Plppr4, Plppr5, Plrg1, Plxdc1, Plxna1, Plxna2, Plxna4, Plxnb1, Plxnc1, Plxnd1, Pmepa1, Pmpca, Pnpla8, Pnrc2, Pogk, Poldip2, Poldip3, Polr2m, Polr3g, Pom121, Porcn, Pou6f1, Ppargc1a, Ppfia2, Ppfia3, Ppig, Ppil2, Ppm1g, Ppm1k, Ppp1cb, Ppp1cc, Ppp1r2, Ppp1r21, Ppp1r37, Ppp1r8, Ppp1r9a, Ppp2cb, Ppp2r1a, Ppp2r2c, Ppp2r5b, Ppp2r5d, Ppp3ca, Ppp3cb, Ppp4r1, Ppp5c, Pptc7, Pqbp1, Prdx3, Prelid3a, Prepl, Prex2, Prickle1, Prickle2, Prkab2, Prkacb, Prkag2, Prkar1b, Prkar2a, Prkca, Prkcb, Prkce, Prkcg, Prkx, Prmt2, Prmt6, Prpf40b, Prpf6, Prpf8, Prps1 (PMID 30319688)
- Prps2, Prrc2a, Prrc2c, Psd2, Psip1, Psma1, Psma6, Psmc1, Psmc2, Psmc3, Psmc5, Psmd12, Psmd2, Psmd3, Psmd7, Psmd8, Psmd9, Psme3, Psmf1, Ptcd3, Ptdss1, Pten, Ptk2, Ptk2b, Ptma, Ptms, Ptpa, Ptpn11, Ptpn13, Ptprf, Ptprg, Ptprn, Ptprr, Ptprs, Puf60, Pum1, Pwp2, Pxdn, Pxk, Qpct, Qpctl, Qrich1, Qsox1, R3hdm1, R3hdm4, Rab10, Rab11a, Rab11fip5, Rab1a, Rab35, Rab3b, Rab3c, Rab3gap1, Rab3gap2, Rab40b, Rabepk, Rabgap1l, Rabgef1, Rabggta, Rabl6, Rac1, Raf1, Rai1, Ralgapa1, Ralgapb, Ramac, Ranbp1, Ranbp10, Ranbp3, Ranbp9, Rangap1, Rap1a, Rap1gap, Rap1gds1, Rapgefl1, Rarb, Rars1, Rasgrf1, Rasgrf2, Rasgrp1, Rasl10b, Rasl11b, Rassf5, Raver1, Rbbp7, Rbfox1, Rbfox3, Rbm22, Rbm24, Rbm26, Rbm27, Rbm39, Rbm5, Rbmx, Rbx1, Rcbtb1, Reep1, Reln, Repin1, Reps1, Reps2, Rerg, Retreg2, Retreg3, Rexo1, Rftn2, Cop1, Rfwd3, Rgs10, Rgs14, Rgs20, Rgs4, Rgs7, Rgs9, Rhbdd2, Rhobtb3, Rhot1, Ric3, Ric8a, Rimbp2, Rims2, Rin1, Rlbp1, Carmil2, Rmnd5a, Rnf112, Rnf114, Rnf128, Rnf13, Rnf14, Rnf157, Rnf167, Rnf185, Rnf187, Rnf2, Rnf208, Rnf220, Rnf38, Rnf41, Rnf6, Rnf7, Rnmt, Robo2, Rogdi, Rpap1, Rpl11, Rpl13, Rpl18, Rpl23, Rpl26 (PMID 30319688)
- Rpl30, Rpl31, Rpl35a, Rpl36a, Rpl4, Rpl5, Rpl6, Rpl7l1, Rps14, Rps15a, Rps16, Rps17, Rps19, Rps2, Rps23, Rps24, Rps27a, Rps3, Rps3a1, Rps5, Rps6, Rps6ka3, Rps6kb1, Rpsa, Rptor, Rragb, Rragd, Rrp1, Rsf1, Rspo2, Rsrp1, Rtca, Rtcb, Rtn2, Rtn3, Rubcn, Rufy1, Rufy2, Rundc3a, Rusc1, Rusc2, Rwdd2a, Rxrb, Rxrg, Rybp, Samd4, Sap130, Sap30bp, Sar1b, Saraf, Sardh, Sarm1, Sars1, Sart3, Satb1, Sbf1, Sbno1, Sc5d, Scaf8, Scamp1, Scap, Scaper, Scara3, Scarb1, Sccpdh, Scd2, Scg3, Scn1b, Scn3b, Scn8a, Sco1, Scoc, Scrib, Scrn1, Scrn3, Scube1, Scyl1, Sdc3, Sdc4, Sde2, Sdf4, Sdhb, Sec11c, Sec14l1, Sec22b, Sec23a, Sec23b, Sec24b, Sec24c, Sec61a1, Sec63, Secisbp2l, Selenos, Selenok, Sema3e, Sema4f, Sema5b, Septin3, Septin4, Septin5, Septin6, Septin7, Septin8, Selenow, Serp1, Serpine2, Serpini1, Setd1b, Setd2, Setd7, Setdb1, Sez6, Sez6l, Sez6l2, Sf3a1, Sf3b1, Sf3b2, Sfxn1, Sfxn5, Sgce, Sgk1, Sgpl1, Sgsm2, Sgsm3, Sgtb, Sh2b1, Sh3bgrl, Sh3bgrl2, Sh3bp5, Sh3gl2, Sh3glb2, Sh3rf1, Sh3rf3, Shank3, Shc2, Shprh, Shroom2, Sidt2, Sin3b, Sipa1l2, Sirpa, Sirt2, Sirt6, Six3, Ska2, Skic2, Skic8, Skil, Skp1, Slc17a7 (PMID 30319688)
- Slc1a3, Slc1a4, Slc22a17, Slc23a2, Slc24a3, Slc24a4, Slc25a12, Slc25a23, Slc25a4, Slc25a44, Slc25a46, Slc27a1, Slc27a4, Slc2a13, Slc2a3, Slc30a10, Slc30a3, Slc35e1, Slc35e4, Slc36a1, Slc37a3, Slc38a1, Slc38a10, Slc39a6, Slc3a2, Slc44a2, Slc45a1, Slc45a4, Slc48a1, Slc49a4, Slc4a4, Slc6a1, Slc6a11, Slc6a17, Slc7a8, Slc8a2, Slc9a1, Slc9a7, Slco3a1, Slk, Slu7, Slx4ip, Slx9, Smad3, Smad9, Smap2, Smarcc1, Smarcd1, Smg1, Smg5, Smg7, Smim7, Smpd1, Sms, Smu1, Smyd3, Snca, Sncb, Snrk, Snrnp200, Snrnp27, Snx10, Snx13, Snx16, Snx2, Snx27, Snx3, Snx5, Socs7, Son, Sorbs2, Sorcs1, Sorl1, Sort1, Sox12, Sox8, Sox9, Spart, Spast, Spata2, Spats2, Spcs1, Spcs3, Sphkap, Spin1, Spns2, Spock3, Spop, Sppl2b, Spred2, Sprn, Spryd3, Sptlc2, Sqle, Sqstm1, Srcin1, Srebf2, Srgap3, Srp68, Srp72, Srpra, Srrm1, Srrm3, Srsf10, Srsf6, Srxn1, Ss18l1, Ssbp2, Ssbp3, Ssbp4, Ssx2ip, St13, St3gal2, St6gal2, St6galnac6, Stac2, Stam, Stard7, Stat3, Stat5b, Stau2, Stim1, Stk11ip, Stk25, Stk32c, Stk38l, Stk39, Stmn2, Stmn4, Strbp, Strip2, Strn, Strn3, Strn4, Stt3a, Stt3b, Stx12, Stx16, Stxbp1, Stxbp5, Suds3, Sugp2, Sugt1, Sulf2, Sult4a1, Sumo2, Sumo3, Sun1, Susd4, Susd5 (PMID 30319688)
- Sv2a, Svop, Sybu, Syf2, Syncrip, Syndig1, Syne1, Syngap1, Syngr3, Synj1, Synm, Synpo, Synpr, Syt13, Syt6, Szt2, Tab2, Tac1, Tacc1, Tada2b, Taf1, Taf9b, Tanc2, Tatdn2, Tax1bp1, Tbc1d14, Tbc1d15, Tbc1d17, Tbc1d22a, Tbc1d23, Tbc1d8, Tbc1d9, Tbcd, Tbpl1, Tcaf1, Tcaim, Tcea1, Tcerg1, Tcp1, Tecpr1, Tecpr2, Tecr, Tenm2, Terf2ip, Tesc, Tet3, Tex2, Tex261, Tex264, Tfcp2, Tfe3, Tgoln1, Thbs2, Thnsl1, Thra, Thrap3, Tial1, Timm17a, Timm23, Timp2, Tle1, Tle3, Tle4, Tlk1, Tlk2, Tm7sf3, Tm9sf4, Tmcc1, Slc9d1, Tmed4, Tmed8, Tmeff2, Tmem108, Tmem120a, Tmem127, Tmem130, Tmem132d, Tmem179, Tmem181a, Tmem183a, Tmem185a, Tmem201, Tmem214, Tmem234, Tmem25, Tmem255a, Cdc50a, Tmem33, Tmem38a, Tmem47, Tmem50a, Tmem63b, Tmem64, Tmem94, Tmem9b, Tmsb4x, Tmx1, Tmx2, Tmx3, Tnik, Tnip1, Tnk2, Tnks2, Tnr, Tnrc6c, Togaram1, Tollip, Tom1l2, Tomm20, Tomm34, Tomm70a, Top1, Top2b, Tor1a, Tor1aip1, Tox2, Tox4, Tpcn1, Tpm1, Tppp, Tpr, Tprkb, Tpst1, Tpt1, Tra2b, Traf6, Traf7, Trak2, Trank1, Trappc11, Trappc12, Trappc13, Trf, Trhde, Trim2, Trim23, Trim28, Trim3, Trim32, Trim35, Trim37, Trip12, Trip4, Trnt1, Trp53bp1, Trpc4ap, Tsc22d2, Tsg101, Tsn, Tspan2 (PMID 30319688)
- Tspan5, Tspan9, Tspoap1, Tspyl2, Ttc19, Ttc3, Ttl, Ttll12, Ttpal, Ttyh2, Ttyh3, Tub, Tubb2a, Tubb5, Tubg1, Tubgcp3, Tufm, Tvp23b, Twf1, Twsg1, Txlna, Txndc15, Txnrd1, Tyro3, Uap1, Uba1, Uba2, Uba52, Ubap2l, Ube2g1, Ube2i, Ube2j2, Ube2k, Ube2m, Ube2n, Ube3b, Ube3c, Ube4a, Ube4b, Ubl4a, Ubn1, Ubqln1, Ubqln4, Ubr3, Ubr5, Ubxn7, Uchl1, Ufm1, Ugdh, Uggt1, Uhmk1, Uhrf2, Unc13a, Unc5a, Unc5c, Unc80, Unkl, Upf1, Uqcc1, Uqcrc2, Uqcrh, Urgcp, Usf2, Uso1, Usp11, Usp12, Usp14, Usp15, Usp19, Usp22, Usp33, Usp35, Usp36, Usp5, Usp7, Usp8, Uspl1, Ust, Utrn, Uxs1, Vamp1, Vamp2, Vamp7, Vapb, Vars1, Vbp1, Vcpip1, Vdac1, Vdac2, Vegfa, Vegfb, Vgll4, Vip, Vkorc1l1, Vmp1, Vps13a, Vps16, Vps33a, Vps35l, Vps37a, Vps39, Vps41, Vps4a, Vps50, Vps51, Vps52, Vps9d1, Vti1a, Vti1b, Vxn, Wapl, Wasf1, Wasf3, Wasl, Wbp11, Wbp4, Wdfy1, Wdr1, Wdr11, Wdr18, Wdr35, Wdr37, Wdr47, Wdr59, Wdr6, Wdr7, Wdr70, Wdr76, Wipf1, Wipf2, Wipf3, Wrnip1, Wsb1, Wsb2, Wscd2, Wtap, Wwc1, Wwc2, Wwox, Wwp1, Xiap, Xkr4, Xntrpc, Xrcc2, Yipf5, Ylpm1, Yme1l1, Ypel3, Ypel5, Ythdf2, Ythdf3 (PMID 30319688)
- Ywhah, Ywhaq, Zbtb43, Zbtb7a, Zc2hc1a, Zc3h15, Zc3h4, Zc3h7b, Zcchc14, Zcchc17, Zdhhc13, Zdhhc17, Zdhhc2, Zdhhc20, Zdhhc8, Zeb1, Zer1, Zfp106, Zfp148, Zfp207, Zfp24, Zfp316, Zfp358, Zfp362, Zfp367, Zfp385a, Zfp39, Zfp395, Zfp426, Zfp512, Zfp513, Zfp523, Zfp536, Zfp609, Zfp62, Zfp629, Zfp664, Zfp706, Zfp738, Zfp763, Zfp91, Zfp938, Zfp941, Zfp944, Zfr, Zftraf1, Zfyve1, Zfyve26, Zfyve27, Zmat3, Zmiz1, Zmpste24, Zmym2, Zmym3, Zmym5, Zmynd8, Znrf1, Znrf3, Zpr1, Zswim6, Zwint (PMID 30319688)

Ethanol results in increased expression of mRNA:
- A2ml1, Aasdhppt, Aass, Aatk, Abat, Abca1, Abca2, Abca3, Abca7, Abca9, Abcb1a, Abcb4, Abcc8, Abcd4, Abhd2, Abhd3, Abhd4, Abi3bp, Abracl, Acaa2, Acadl, Acads, Acan, Acot11, Acot7, Acot9, Acsbg1, Acsf2, Acsl3, Acsl6, Acss1, Actr6, Adam17, Adamts1, Adamts4, Adamtsl3, Adamtsl5, Adcy1, Adcy2, Adcy5, Adcy6, Adcy7, Adcy9, Adcyap1r1, Add3, Adgra3, Adgrb1, Adgrb2, Adgrg1, Adgrl1, Adgrl2, Adgrl3, Adhfe1, Adra2c, Afap1l2, Agap1, Agap2, Agl, Ago2, Agpat3, Agrn, Agt, Ahnak, Akain1, Akap11, Akap12, Akap13, Akap9, Akna, Aldh1a1, Aldh1l1, Aldh1l2, Aldh4a1, Aldh6a1, Aldh7a1, Aldoart1, Aldoc, Alk, Alox5ap, Alpl, Als2cl, Amer2, Amot, Amotl1, Amt, Ank2, Ank3, Ankdd1b, Ankrd11, Ankrd49, Antxr1, Anxa3, Anxa4, Anxa7, Aox1, Ap2s1, Apbb1ip, Apc, Apc2, Apln, Aplp2, Apoe, App, Appl2, Arap1, Arap3, Arc, Arhgap11a, Arhgap15, Arhgap23, Arhgap30, Arhgap31, Arhgap33, Arhgap33os, Arhgap4, Arhgap45, Arhgap5, Arhgef10, Arhgef10l, Arhgef12, Arhgef19, Arhgef26, Arhgef40, Ark2c, Arl15, Arl4d, Arl6, Armcx4, Dcph1, Arpc1b, Arpc3, Arpp19, Arrb1, Arsb, Asah2, Ascl4, Aspa, Asrgl1, Astn1, Atg101, Atp13a2, Atp13a4, Atp1a2, Atp1a3, Atp1a4, Atp1b2, Atp2b2, Atp2b3, Atp2b4, Atp5if1, Atp5mk (PMID 30319688)
- Atp5pb, Atp6v0a2, Atp6v0d1, Atp6v1b2, Atp6v1c1, Atp6v1d, Atp6v1e1, Atp6v1g1, Auh, Avpi1, Axl, B2m, B9d2, Baalc, Bahcc1, Bbs4, Bbs5, Bcam, Bcan, Bcas1, Bcl2, Bcl9l, Begain, Best2, Bex1, Bex2, Bicdl1, Bicra, Bin2, Bloc1s2, Bloc1s3, Bloc1s4, Bmp2k, Bmp3, Bmp6, Bmp7, Bmpr1a, Bmpr1b, Bmpr2, Bnip1, Boc, Bri3, Brsk1, Bsn, Btbd10, Btbd17, C1d, C1qa, C1qb, C1qbp, C1qc, C4b, Caap1, Cabp7, Cachd1, Cacna1a, Cacna1b, Cacna1c, Cacna1e, Cacna1g, Cacna1h, Cacna1i, Cacna2d2, Cacng4, Cacybp, Cadm1, Calb1, Calb2, Calm2, Capn3, Ca5b, Ca8, Carmil1, Caskin2, Cbarp, Cbl, Cbr1, Cbs, Ccdc141, Ccdc190, Ccdc28a, Ccdc32, Ccdc47, Ccdc59, Ccdc80, Ccdc85c, Ccdc88b, Ccdc9b, Ccne1, Ccr6, Cd38, Cd63, Cd84, Cdc42bpg, Cdh19, Cdh2, Cdh20, Cdh22, Cdh4, Cdh6, Cdk17, Cdr1, Cds2, Cecr2, Celsr1, Celsr2, Celsr3, Cend1, Cenpb, Cenpv, Cep128, Cep170b, Cep250, Cep290, Cfap20, Cfh, Cfl2, Cflar, Cgnl1, Chac2, Chchd1, Chchd4, Chchd6, Chd3, Chi3l1, Chordc1, Chpt1, Chrdl1, Chst11, Chst2, Cic, Cit, Cited4, Ckmt1, Clcn6, Cldn10, Clmn, Clp1, Clstn2, Clstn3, Clu, Clvs2, Cmss1, Cmtm6, Cnnm3, Cntfr, Cntn1, Cntn2, Cntnap1, Cntnap5b (PMID 30319688)
- Coa3, Col11a1, Col11a2, Col12a1, Col16a1, Col1a2, Col27a1, Col4a1, Col4a2, Col4a5, Col5a1, Col5a2, Col6a1, Col6a2, Col6a3, Col9a3, Cops2, Cops3, Coq3, Cpe, Cpne3, Cpq, Cpt1a, Creb3l2, Crim1, Crot, Crtc1, Csf1r, Csf3r, Csmd1, Cspg4, Cspg5, Cst3, Ctdsp1, Ctnna1, Ctnnd2, Ctso, Ctss, Cul9, Cx3cr1, Cybrd1, Cyfip1, Cygb, Cyp2d22, Cyp2j6, Cyp2j9, Cyp4f14, Cyp4f15, Cyp4v3, Cyth4, Daam2, Dab2ip, Dact3, Dag1, Dagla, Dapp1, Dazl, Dbr1, Dbt, Dcc, Dchs1, Dck, Dctn3, Ddah1, Ddn, Ddo, Ddr2, Ddx20, Ddx47, Decr1, Dennd5a, Diaph1, Dio2, Disp2, Disp3, Dleu7, Dlg5, Dlgap3, Dlk1, Dlx6, Dmd, Dmp1, Dmpk, Dnaja1, Dnajb14, Dnajb6, Dnajc1, Dnajc12, Dnajc3, Dock1, Dock2, Dock6, Dock8, Dok6, Dpf3, Dpy19l3, Dpy19l4, Drg1, Dscam, Dscaml1, Dst, Dtd1, Dtl, Dtna, Dtwd1, Dusp14, Dync1i1, Dynll1, Dynlt2b, Dzip1, Ece1, Eci1, Ednra, Ednrb, Eef1e1, Efcab14, Drc8, Efemp1, Efs, Egfr, Eid2, Eif1, Eif2ak2, Eif2b3, Eif4a2, Eif4ebp2, Elavl4, Elfn1, Elfn2, Elk3, Elovl5, Emc1, Emd, Emp2, Emx2, Enah, Endog, Endov, Eng, Entpd1, Entpd2, Entrep1, Eny2, Eogt, Epas1, Epb41l1, Epb41l2, Epb41l4b, Epb41l5, Epha5 (PMID 30319688)
- Ephb1, Ephb3, Eps8, Erap1, Erbb4, Erbin, Ern1, Esd, Etnppl, Ets1, Etv4, Eva1a, Evc, Exosc6, Extl3, Ezr, F11r, F8a, Fabp3, Fabp7, Fads1, Fads6, Fam114a1, Fam131a, Timcc, Fam171b, Fam20a, Fam241a, Fam241b, Dipk1c, Fank1, Farp1, Fat1, Fat3, Fat4, Fbln1, Fbln2, Fbrsl1, Fbxo2, Fcgr3, Fcgrt, Fcrl2, Fdxacb1, Fermt2, Fermt3, Fgd2, Fgd3, Fgd4, Fgd6, Fgf1, Fgfr1, Fgfr2, Fgfr3, Fgfrl1, Fhl2, Fibcd1, Fjx1, Fkbp10, Fkbp1a, Fkbp9, Flna, Flrt1, Fmn2, Fmnl2, Fmnl3, Fn1, Folh1, Foxn3, Foxo4, Frem2, Frg1, Frmd4a, Frmpd1, Frmpd3, Fryl, Fstl4, Fuca2, Furin, Fxyd1, Fxyd7, Fyb1, Fyco1, Fyttd1, Fzd1, Fzd2, Fzd4, Fzd7, Gabarapl1, Gabarapl2, Gabbr2, Gabra2, Gabrb1, Gabrg3, Galc, Galk2, Galnt1, Galnt4, Gan, Gapdh, Garem2, Gas2l1, Gask1a, Gbp7, Gdf11, Gdpd2, Gemin2, Gfap, Gfra1, Ghdc, Git1, Gja1, Gjb6, Gldc, Glg1, Gli2, Gli3, Glis3, Glrx, Glrx5, Glud1, Glul, Gmnn, Gmpr, Gna12, Gna13, Gnai2, Gng12, Gng3, Gng7, Gnpnat1, Golgb1, Golim4, Golm1, Gon7, Got1, Gpank1, Gpc4, Gpc5, Gpc6, Gpd2, Gpld1, Gpm6b, Gpr153, Gpr17, Gpr179, Gpr26, Gpr37l1, Gpt, Gramd2b, Gria3 (PMID 30319688)
- Grid2, Grik2, Grik3, Grik5, Grin2a, Grin2b, Grin2c, Grin2d, Grm1, Grm2, Grm3, Grm4, Grn, Gsap, Gse1, Gsg1l, Gskip, Gstk1, Gstm1, Gsto1, Gtf2b, Gtf2e2, Gucy1b1, Gusb, Gxylt1, H1f10, H2bc21, H2bc27, Hacl1, Hadh, Hadha, Hadhb, Havcr2, Hbegf, Hcls1, Hcn2, Hdac4, Hdac5, Heatr5a, Heg1, Helz, Hepacam, Heph, Herc2, Hexb, Heyl, Hgf, Hhipl1, Hip1, Hipk2, Hipk4, Hivep1, Hivep3, Hk2, Hmbox1, Hmgn5, Homer2, Homer3, Hpgds, Hprt1, Hs6st3, Hsd11b1, Hspg2, Htra1, Htra3, Hus1, Huwe1, Hyls1, Ica1, Idh2, Igdcc4, Igf1r, Igf2r, Igfbp5, Igsf1, Igsf3, Igsf9b, Ikzf1, Il1rapl1, Il6ra, Il6st, Ilf2, Inhba, Inhbb, Inpp5d, Inppl1, Insr, Iqsec2, Iqsec3, Irak1, Irak1bp1, Irf8, Isl1, Itga6, Itga7, Itga9, Itgam, Itgb1, Itgb2, Itgb3, Itgb5, Itgb8, Itih3, Itih5, Itpa, Itpkb, Itpr2, Itpr3, Itprid2, Itpripl2, Itsn1, Jag1, Jak3, Jam2, Jazf1, Jph3, Jph4, Kank1, Kank2, Kat6a, Kcna2, Kcna3, Kcnb1, Kcnd1, Kcng4, Kcnh3, Kcnh7, Kcnip4, Kcnj10, Kcnj16, Kcnj9, Kcnma1, Kcnn2, Kcnn3, Kcnq1ot1, Kcnq3, Kcnq4, Kctd12b, Kctd4, Kdm6b, Khdrbs2, Kidins220, Kif13a, Kif13b, Kif1a, Kif1b, Kif1c, Kif21b, Kif26a, Kif26b (PMID 30319688)
- Kif27, Kif5a, Kif5b, Kif5c, Kifc2, Kirrel2, Kiss1r, Klhdc7a, Klhl34, Klhl5, Kmt2c, Krcc1, Kremen1, Krt222, Ktn1, L1cam, Lag3, Lair1, Lama2, Lama3, Lama5, Lamb2, Lamc1, Lamtor3, Laptm5, Lcat, Lce1a2, Lcp1, Ldlr, Lgals3bp, Lgi4, Lgr4, Lhfpl2, Lhx2, Lifr, Lima1, Limch1, Limd1, Lingo1, Lingo3, Lix1, Llgl1, Lmbrd2, Lmtk3, Lnpep, Lonrf3, Loxl3, Lpar1, Lpar5, Lpcat2, Lpcat3, Lpp, Lrfn1, Lrfn3, Lrig1, Lrp1, Lrp1b, Lrp4, Lrp5, Lrp8, Lrrc10b, Lrrc4b, Lrrc75b, Lrrc8a, Lrrc8b, Lrrc8c, Lrrc9, Lsamp, Lsm3, Ltbp1, Ltbp3, Ltbr, Luzp2, Ly86, Lyn, Lyset, Macf1, Magoh, Magt1, Maml2, Man2a2, Man2b1, Man2b2, Maob, Map1a, Map1lc3a, Map3k10, Map3k19, Map4k4, Map6, Mapk8ip2, Marchf9, Mat2b, Matn4, Mblac2, Mboat2, Mbp, Mcat, Mccc1, Mcf2l, Mcts1, Mcts2, Mdfic, Mdga1, Mdga2, Mdh1, Mdk, Med10, Med12, Med13l, Med19, Med21, Med30, Med31, Med4, Med6, Megf10, Megf8, Mertk, Mettl1, Mfap3l, Mfsd1, Mfsd2a, Mgat5, Mgat5b, Mgll, Mia3, Mib1, Mical1, Micall1, Micu3, Minar2, Mlc1, Mllt11, Mllt6, Mlph, Mlx, Mmp14, Mmp15, Mmp9, Mob1a, Mobp, Morf4l2, Mpeg1, Pfn2, Mpp1, Mr1, Mras, Mrm3, Mrpl15, Mrpl20 (PMID 30319688)
- Mrpl22, Mrpl28, Mrpl36, Mrpl40, Mrpl44, Mrpl46, Mrpl47, Mrps18c, Mrps22, Mrps30, Mrps6, Msi1, Msi2, Msl3l2, Msn, Msrb1, Mst1, Mtcl2, Mterf2, Mtss2, Mtx2, Mvb12b, Myh14, Myh9, Myl12b, Myo10, Myo18a, Myo1f, Myo6, Myom3, Myorg, N4bp2, Eef1akmt1, Naa20, Naa38, Naaa, Nabp1, Nacc2, Nadk2, Nae1, Nap1l5, Nbdy, Nbeal2, Ncam1, Ncam2, Ncan, Nckap1l, Nckap5, Ncor2, Nde1, Ndn, Ndrg2, Ndst1, Ndufa11, Ndufaf5, Ndufb2, Ndufc1, Necap1, Neo1, Nes, Neurl1a, Neurl1b, Neurod6, Nfasc, Nfatc1, Nfia, Nfic, Nfix, Nfkb2, Ngrn, Nherf1, Nhsl1, Nhsl3, Niban2, Nid1, Nifk, Nipsnap1, Nkain4, Nmd3, Nme1, Nme5, Nnt, Nodal, Nop16, Notch1, Notch2, Notch3, Npc1, Npc2, Npepl1, Npr2, Nqo2, Nr2e1, Nrcam, Nrgn, Nrp1, Nrp2, Nrxn1, Nrxn2, Nsmce4a, Nsmf, Ntm, Ntn1, Ntn3, Ntn4, Ntrk2, Ntsr2, Nudt16, Nudt16l1, Nudt6, Nufip1, Nutf2, Nwd1, Oaf, Obscn, Ola1, Olfml1, Olfml2a, Olfml3, Oplah, Oprd1, Or10ad1c, Orc6, Os9, Otud7b, Oxsr1, P2rx7, P2ry12, P2ry13, Pabir1, Pacs2, Padi2, Pag1, Pak1ip1, Pald1, Palld, Panx2, Papln, Papss2, Paqr6, Paqr8, Pard3b, Parp4, Pax6, Pbxip1, Pcdh1, Pcdh10, Pcdh15, Pcdh17, Pcdh7 (PMID 30319688)
- Pcdh8, Pcdha1, Pcdha10, Pcdha12, Pcdha2, Pcdha3, Pcdhac2, Pcdhb11, Pcdhb15, Pcdhb16, Pcdhb17, Pcdhb2, Pcdhb21, Pcdhb5, Pcdhb8, Pcdhga1, Pcdhga10, Pcdhga11, Pcdhga2, Pcdhga3, Pcdhga4, Pcdhga6, Pcdhga7, Pcdhga8, Pcdhga9, Pcdhgb1, Pcdhgb2, Pcdhgb4, Pcdhgb6, Pcdhgb7, Pcdhgb8, Pcdhgc3, Pcdhgc4, Pcdhgc5, Pcgf6, Pcnt, Pcnx1, Pcnx2, Pcnx3, Pcp4, Pcsk6, Pcx, Pdcd2, Pde3b, Pdgfra, Pdgfrb, Pdk4, Pdlim1, Pdlim5, Pdp1, Pdp2, Pdpn, Pdpr, Pdzph1, Pea15a, Peak1, Pef1, Pelo, Pfdn4, Pgghg, Phactr3, Phactr4, Phgdh, Phka1, Phkg1, Phospho2, Piezo1, Pigv, Pik3ap1, Pik3cg, Pitpnm1, Pitpnm2, Pitpnm3, Pkd1, Prkd1, Pkd2, Pkp4, Pla2g5, Pla2g7, Plaat1, Plaat3, Plcb2, Plcb3, Plce1, Plcg2, Pld1, Pld2, Pld4, Plec, Plek, Plekhb1, Plekhm2, Plekho2, Plod1, Plod3, Plxdc2, Plxna1, Plxna2, Plxna3, Plxna4, Plxnb1, Plxnb2, Plxnd1, Pm20d1, Pnck, Pnpla7, Pnpo, Pnrc1, Pofut3, Pogk, Polr1h, Pom121, Pon2, Pop7, Pou2f2, Pou3f3, Pou6f1, Ppa1, Plpp3, Ppara, Ppard, Ppfia3, Ppia, Ppid, Ppif, Ppm1l, Ppp1r12b, Ppp1r16b, Ppp1r3c, Ppp1r3g, Ppp1r9b, Ppp2r3c, Ppp3r1, Ppp4r1l-ps, Ppwd1, Prdm16, Prelp, Prex1, Prex2, Prkd3, Prob1, Prodh, Prom1, Pros1, Prps1, Prr18, Prr5, Prrc2a, Prrc2b, Prrx1, Prxl2a (PMID 30319688)
- Psd, Psd2, Psma1, Psma2, Psma3, Psma5, Psmb1, Psmc2, Psmd14, Psmd6, Psmg3, Psrc1, Ptar1, Ptcd2, Ptch1, Ptchd4, Ptger1, Ptges, Ptgfrn, Ptgr2, Ptgs1, Ptn, Ptp4a1, Ptpn11, Ptpn13, Ptpn14, Ptpn6, Ptpra, Ptprc, Ptprf, Ptprg, Ptprm, Ptprs, Ptprt, Ptprz1, Pxn, Pygb, Pygm, Pym1, Qki, R3hdm4, Rab31, Rab33a, Rab3a, Rab3b, Rab5if, Rab9b, Rabl3, Rae1, Ralyl, Ran, Rapgef1, Rapgef3, Rapgef4, Rasd1, Rasl10b, Rassf2, Rassf8, Rbm11, Rbm18, Rbm3, Rbm43, Reep3, Reln, Rerg, Retsat, Rftn2, Rfx4, Rgcc, Rgma, Rgs2, Rgs4, Rhbdf1, Rhobtb3, Rida, Rims1, Rims4, Rin2, Rit2, Rlbp1, Rnase4, Rnd1, Rnf138, Rnf2, Robo1, Rock1, Rora, Rpa3, Rpain, Rpl22l1, Rpp38, Rpp40, Rps19bp1, Rrbp1, Rreb1, Rtl8a, Rtl8b, Rtl8c, Rundc3b, Ryr1, S100a1, S100a10, S1pr1, S1pr3, Sall1, Sall3, Samd4, Samd4b, Sap30l, Sardh, Sash1, Saysd1, Sbk1, Sc5d, Scand1, Scap, Scara3, Scarb2, Scg3, Scn2a, Scn5a, Scn8a, Scnm1, Scrg1, Scrib, Scrt1, Scube1, Sdc3, Sdhaf3, Sdhaf4, Sdk1, Sdk2, Sel1l, Selenoh, Selenop, Sema3d, Sema4b, Sema5a, Sema5b, Sema6a, Sema6d, Serpine2, Sertad1, Sesn3, Setd1b, Setmar, Sez6l, Sez6l2, Sfrp1, Sft2d2 (PMID 30319688)
- Sfxn4, Sfxn5, Sgca, Sgsh, Sgsm2, Sh3bgrl3, Sh3pxd2a, Sh3pxd2b, Shank1, Shank2, Shank3, Shc1, Shc3, Shc4, Shisa6, Shisal1, Shld1, Siah2, Siglech, Sipa1, Sipa1l1, Six3os1, Skp1, Slc12a4, Slc12a5, Slc12a7, Slc12a9, Slc13a3, Slc13a5, Slc14a1, Slc15a2, Slc15a3, Slc1a2, Slc1a3, Slc1a4, Slc20a2, Slc22a23, Slc24a4, Slc25a18, Slc25a2, Slc25a23, Slc25a34, Slc26a2, Slc29a3, Slc32a1, Slc38a3, Slc39a12, Slc40a1, Slc41a1, Slc44a2, Slc4a2, Slc4a4, Slc4a8, Slc6a1, Slc6a11, Slc6a9, Slc7a10, Slc7a11, Slc7a14, Slc7a2, Slc7a8, Slc8a1, Slc8a2, Slc8b1, Slc9a1, Slc9a7, Slco1c1, Slco2b1, Slit1, Slit2, Slit3, Smad5, Smim1, Smim17, Smn1, Smox, Smpd3, Sms, Snca, Sncb, Sned1, Snph, Snrnp27, Snrpb2, Snrpd1, Snrpn, Snx10, Snx16, Snx29, Snx7, Soat1, Socs4, Sod3, Sorbs1, Sorbs3, Sorcs2, Sorl1, Sox13, Sox6, Spag6, Spag9, Sparc, Sparcl1, Speg, Spen, Spire1, Spock2, Spryd4, Spryd7, Sptan1, Sptb, Sptbn1, Sptbn2, Sptbn4, Srcin1, Srebf2, Srp14, Srsf7, Sspn, Ssu72, St3gal2, Stab1, Stac2, Steap3, Stk10, Stmn1, Stmn2, Stmn3, Ston1, Ston2, Sub1, Suclg2, Sugct, Sulf2, Sumo1, Supt4b, Sv2c, Svil, Swap70, Sycp3, Syk, Synm, Synpo2, Syt10, Syt2, Syt7, Sytl5, Tacc1, Taf10, Tagln3 (PMID 30319688)
- Tamalin, Tap2, Tbc1d16, Tbc1d9b, Tbca, Tbkbp1, Tceal1, Tceal6, Tceal8, Tceal9, Tcf7l1, Tcirg1, Tcn2, Tcp11l1, Tdp2, Tead1, Tefm, Tenm1, Tenm2, Tenm3, Tenm4, Tesc, Tfcp2l1, Tgfb1, Tgfb2, Tgfbr1, Tgfbr2, Thbs2, Them4, Thsd4, Thumpd1, Tigd3, Timm10, Timp3, Timp4, Tjp2, Tln1, Tlr3, Tm6sf2, Tmbim6, Tmc7, Tmcc2, Slc9d1, Tmco4, Slc38a12, Tmem119, Tmem131, Tmem132b, Tmem144, Tmem151b, Tmem160, Tmem164, Tmem176a, Tmem176b, Tmem178b, Vma12, Tmem229a, Tmem245, Tmem44, Tmem47, Tmem51, Tmem69, Tmem8b, Tmem94, Tmie, Tmppe, Tmsb10, Tmtc2, Tnc, Tnfaip8, Tnfrsf19, Tnfrsf1a, Tnk2, Tnnc1, Tnr, Tnrc18, Tns1, Tns3, Tomm5, Tor1aip1, Tpcn1, Tpmt, Tpp1, Tra2b, Trabd2b, Traf3, Trak1, Trak2, Trappc2, Trem2, Tril, Trim56, Trim59, Trim67, Triobp, Trip11, Trp53bp2, Trp53inp2, Trpc5, Trpm3, Tsen15, Tshz2, Tspan12, Tspan7, Tspan9, Tspoap1, Tspyl5, Tstd3, Ttbk1, Ttc12, Ttc23, Ttc28, Ttpa, Ttyh1, Ttyh3, Tubb2b, Txn1, Txndc2, Txnl1, Uba2, Ube2a, Ube2b, Ube2d1, Ube3b, Ublcp1, Uchl1, Unc13c, Unc5a, Unc80, Unc93b1, Usf3, Usp14, Usp53, Usp54, Utp14b, Utrn, Vangl2, Vapa, Vash1, Vav1, Vbp1, Vcam1, Vcan, Vdac3, Vgf, Vmn2r84, Vsir, Vsnl1, Vstm4, Vwa5b2 (PMID 30319688)
